Curated chemical-gene interactions, Comparative Toxicogenomics Database
Organism: Chrysemys picta

Interactions in context:
- the compound inhibits the reaction [[6-fluorotestosterone co-treated with Norgestrel] binds to and results in increased activity of AR protein] (PMID 33049310)
- the compound binds to and results in increased activity of THRA protein (PMID 33049310)

Compound: Flutamide (MeSH D005485)
